A drug

[Properties]
- Formula: C27H45IO
- Exact mass: 516.2532
- Mol weight: 512.55

[Efficacy]
- Diagnostic aid, Radioactive agent

This drug is Norcholestenol iodomethyl (131I) (JAN).
KEGG drug D02043
Also called: Adosterol (TN)

[Classification]
- Therapeutic category of drugs in Japan > 4  Agents affecting cellular function > 43  Radioactive drugs > 430  Radioactive drugs > 4300  Radioactive drugs

[Comment]
- Same as: C13547
- Therapeutic category: 4300
- Product: D02043<JP>

[Cross-references]
- CAS: 56897-09-7
- PubChem: 7849105
- LigandBox: D02043
